Reaction: H2O + (S)-3-Butanoyl-1,2-O-isopropylidene-sn-glycerol <-> Butanoate + (S)-1,2-O-Isopropylidene-sn-glycerol (SABIO-RK)

Bacillus subtilis: triacylglycerol lipase (EC 3.1.1.3).
  H2O + (S)-3-Butanoyl-1,2-O-isopropylidene-sn-glycerol => (S)-1,2-O-Isopropylidene-sn-glycerol + Butanoate; recombinant; Km((S)-3-Butanoyl-1,2-O-isopropylidene-sn-glycerol) 0.00053 ± 0.00033 M
Bacillus subtilis: triacylglycerol lipase (EC 3.1.1.3), I6V559. Source: Loop grafting of Bacillus subtilis lipase A: inversion of enantioselectivity (PMID 18721749).
  H2O + (S)-3-Butanoyl-1,2-O-isopropylidene-sn-glycerol => (S)-1,2-O-Isopropylidene-sn-glycerol + Butanoate
  values for wildtype: Km((S)-3-Butanoyl-1,2-O-isopropylidene-sn-glycerol) 0.00053 M
  values for mutant 1 CEX: Km((S)-3-Butanoyl-1,2-O-isopropylidene-sn-glycerol) 0.001 M
  values for mutant 1 CEX L21G: Km((S)-3-Butanoyl-1,2-O-isopropylidene-sn-glycerol) 0.00117 M
  values for mutant 1 CEX L21Q: Km((S)-3-Butanoyl-1,2-O-isopropylidene-sn-glycerol) 0.00113 M